H2BC19P
Organism: Homo sapiens
Identifier: Q6DRA6
Protein name: Putative histone H2B type 2-D

Regulation collected from pathway and interaction resources:
STK4 (Serine/threonine-protein kinase 4) acts on H2BC19P [dbPTM; PMID 12757711]
Signalling regulators without a cited paper, each acts on H2BC19P: AURKB [PhosphoSite]
FOXP3 (Forkhead box protein P3) regulates transcription of H2BC19P [HTRIdb; PMID 20554955]
Phosphorylation at Ser15 by STK4 [dbPTM; PMID 12757711]
Phosphorylation at Ser79 by AURKB [PhosphoSite]
Phosphorylation at Tyr84 by AURKB [PhosphoSite]

Intercellular roles and location: intracellular